SynGO synapse annotation of Grik2
GO-CAM causal activity model. Organism: Mus musculus.
Rationale: Figure 3C, D, E. Using electron microscopy and antibody-mediated staining, GluK2/3 was detected at mossy fibre-granule cell (MF-GC) synapses in WT mice. The antibody used is specific, as the immunofluorescence signal disappears in slices of GluK2.A1c knock-in mice (Figure 1C, Figure 1D). Integral component of postsynaptic membrane is chosen based on current knowledge of GluK receptors being transmembrane receptors as indicated in P39087 (GRIK2_MOUSE).. Experimental description: "GluK2.A1cyto knockin mice was generated with standard procedures using homologous recombinations of embryonic stem cells". "Horizontal slices from the ventral hippocampus (350 μm) were prepared from mice aged P19-P27 as previously described"

Annotated activities:
1. activity of Grik2 [PMID 27346345]
   occurs in: postsynaptic membrane (part of glutamatergic synapse (part of cerebellum)) [PMID 27346345]

2. activity of Grik2 [PMID 27346345]
   occurs in: postsynaptic membrane (part of mossy fiber rosette) [PMID 27346345]

Gene products: Grik2